gentisate degradation I

Organisms with evidence: Streptomyces sp. WA46, Aquipseudomonas alcaligenes, Ralstonia sp. U2, Haloferax sp. D1227, Corynebacterium glutamicum ATCC 13032, Bradyrhizobium sp. JS329
Source: MetaCyc
The source copy stores no step order; order and directions below are inferred from shared metabolites.

Steps:
1. gentisate + oxygen => 3-maleylpyruvate + H+ (EC 1.13.11.4; GENTISATE-12-DIOXYGENASE-RXN)
   enzyme: gentisate 1,2-dioxygenase [Streptomyces sp. WA46], encoded by sdgD (Q7X284)
   enzyme: gentisate 1,2-dioxygenase [Pseudomonas alcaligenes], encoded by xlnE (Q9S3U6); activated by Fe2+; inhibited by Cu2+
   enzyme: gentisate 1,2-dioxygenase [Ralstonia sp. U2], encoded by nagI (O86041)
   enzyme: gentisate 1,2-dioxygenase [Pseudomonas alcaligenes], encoded by hbzE (Q0QFQ2)
   enzyme: gentisate 1,2-dioxygenase [Haloferax sp. D1227], encoded by AF069949 (Q330M9)
2. 3-maleylpyruvate => 3-fumarylpyruvate (EC 5.2.1.4; MALEYLPYRUVATE-ISOMERASE-RXN)
   enzyme: maleylpyruvate isomerase [Ralstonia sp. U2], encoded by nagL (O86043); cofactors: glutathione
   enzyme: maleylpyruvate cis-trans isomerase, gene not recorded
   enzyme: maleylpyruvate isomerase [Corynebacterium glutamicum], encoded by nagL (Q8NLC1); cofactors: mycothiol
3. 3-fumarylpyruvate + H2O => H+ + fumarate + pyruvate (EC 3.7.1.20; RXN-10445)
   enzyme: fumarylpyruvate hydrolase [Ralstonia sp. U2], encoded by nagK (O86042)
   enzyme: 3-fumarylpyruvate hydrolase [Bradyrhizobium sp. JS329], encoded by naaD (F8QQ75)

Genes (8): sdgD, xlnE, nagI, hbzE, AF069949, nagL, nagK, naaD

Identifier: PWY-6223
Synonyms: gentisate degradation I,2,5-dihydroxybenzoate degradation I; gentisate degradation isomerization route
Pathway class: Gentisate Degradation
Part of: 3-phenylpropanoate degradation
Expected taxonomic range: Archaea; Bacteria
Key reactions: maleylpyruvate cis-trans isomerase
